EC 2.7.1.82: ethanolamine kinase (BRENDA) (part 1 of 2)
Reaction: ATP + ethanolamine = ADP + O-Phosphoethanolamine
Class: Transferases > Transferring phosphorus-containing groups > Phosphotransferases with an alcohol group as acceptor
Synonyms: CEK4, choline/ethanolamine kinase, EKI, EKI1, ethanolamine kinase, ethanolamine kinase 1, ethanolamine kinase 2, ethanolamine phosphokinase, Etn kinase, EtnK, ETNK1, Etnk2, kinase, ethanolamine (phosphorylating), More, PfEK, Treki1
BRENDA pathways: phosphatidylethanolamine bioynthesis
KEGG pathways: Glycerophospholipid metabolism
MetaCyc pathways: cell-surface glycoconjugate-linked phosphocholine biosynthesis; choline biosynthesis I; phosphatidylcholine biosynthesis I; phosphatidylethanolamine biosynthesis II; plasmalogen biosynthesis I (aerobic); type IV lipoteichoic acid biosynthesis (S. pneumoniae)

Protein:
- Rattus norvegicus, Capra hircus, Cavia porcellus, Mus musculus, Culex quinquefasciatus, Bos taurus, Phormia regina, Homo sapiens, Saccharomyces cerevisiae, Glycine max, Spinacia oleracea, Drosophila melanogaster, Trypanosoma brucei, Anser sp. [Ishidate 1985, Upreti 1976, Brophy 1977, Weinhold 1974, Spanner 1977, Ramabrahmam 1981, Infante 1976, Shelley 1971, Ishidate 1997, Liu 1998, Weinhold 1972, Wharfe 1979, Draus 1990, Macher 1976, Kim 1999, Nyako 2001, Uchida 1997, Pascual 2005, Kersting 2006, Gustin 2008, Signorell 2008, Ding 2007]
- Ehrlich ascites cells; Mus musculus [Sung 1967]
- NCIB 8185, enzyme formed only when amino alcohol serves as a substrate and when activated by ADP; Microbacterium arborescens [Faulkner 1974]
- NCIB 9157, enzyme formed only when amino alcohol serves as a substrate and when activated by ADP; Flavobacterium rhenanum [Faulkner 1974]
- NCIB 9205; Achromobacter sp. [Faulkner 1974]
- alpha isoform, liver, inducible by CCl4; Mus musculus [Aoyama 2002]
- catfish; Heteropneustes fossilis [Upreti 1976]
- chicken; Gallus gallus [Upreti 1976]
- frog; Hoplobatrachus tigerinus [Upreti 1976]
- gene EKI1; Saccharomyces cerevisiae [Kersting 2004]
- i.e. Hypocrea jecorina, ATCC 26921, gene Treki1; Trichoderma reesei, Trichoderma reesei QM9414 [He 2015]
- lizard; Hemidactylus sp. [Upreti 1976]
- pigeon; Columba livia [Upreti 1976]
- toad; Duttaphrynus melanostictus [Upreti 1976]
- Chka (O54804), Chkb (Q54AG5), Etnk1 (Q9D4V0) (Chka (O54804): isozyme alpha, exon 1; Chka (O54804): isozyme alpha, exon 2; Chka (O54804): isozyme alpha, exon 3; Chka (O54804): isozyme alpha, exons 4-8; Chka (O54804): isozyme alpha, exons 9-11; Chkb (Q54AG5): isozyme beta; Etnk1 (Q9D4V0): isozyme alpha, exon 2'); Mus musculus [Aoyama 2000]
- EMB1187 (O81024) (ecotype Columbia-0); Arabidopsis thaliana [Lin 2020]
- EMB1187 (O81024) (gene At2g26830); Arabidopsis thaliana [Lin 2015]
- ETNK1 (Q9HBU6); Homo sapiens [Lykidis 2001]
- ETNK1 (Q9HBU6) (gene EKI1); Homo sapiens [Kuan 2016]
- ETNK1 (Q9HBU6) (gene ETNK1); Homo sapiens [Lasho 2015]
- ETNK1 (Q9HBU6), ETNK2 (Q9NVF9) (ETNK1 (Q9HBU6): gene ek1; gene EKI1; ETNK2 (Q9NVF9): gene eki2, splicing variants eki2alpha and eki2beta; gene eki2, splicing variants eki2alpha and eki2beta); Homo sapiens [Ling 2015]
- Etnk2 (A7MCT6); Mus musculus [Tian 2006]
- PF3D7_1124600 (Q8IIB7); Plasmodium falciparum 3D7 [Alberge 2010]
- PF3D7_1124600 (Q8IIB7) (3D7); Plasmodium falciparum [Alberge 2010]
- Tb11.18.0017 (Q386V0), Tb05.28F8.30;Tb927.5.1140 (Q57W59) (Tb11.18.0017 (Q386V0): isoform EK1; Tb05.28F8.30;Tb927.5.1140 (Q57W59): isoform EK2, bifunctional choline kinase/ethanolamine kinase); Trypanosoma brucei [Gibellini 2008]

Reaction and mechanism:
- ATP + ethanolamine = ADP + O-phosphoethanolamine (choline kinase and ethanolamine kinase activities are mediated by 2 distinct active sites, possibly on a single protein); Bos taurus [Infante 1976]
- ATP + ethanolamine = ADP + O-phosphoethanolamine (choline kinase and ethanolamine kinase are 2 distinct enzymes); Gallus gallus, Cavia porcellus, Mus musculus, Rattus norvegicus, Capra hircus, Columba livia, Heteropneustes fossilis, Hemidactylus sp., Hoplobatrachus tigerinus, Duttaphrynus melanostictus, Phormia regina [Upreti 1976, Brophy 1977, Spanner 1977, Shelley 1971]
- ATP + ethanolamine = ADP + O-phosphoethanolamine (choline kinase and ethanolamine kinase may not have a common active site in a single enzyme protein); Rattus norvegicus [Ishidate 1985]
- ATP + ethanolamine = ADP + O-phosphoethanolamine (ethanolamine kinase II and choline kinase do not use a common active site); Rattus norvegicus [Weinhold 1974]
- ATP + ethanolamine = ADP + O-phosphoethanolamine (major part of choline kinase and ethanolamine kinase activities are catalyzed by the same enzyme); Rattus norvegicus [Ishidate 1997]

Natural substrates and products:
- bacteria: enzyme functions in a biodegradative mode, higher organisms: biosynthetic function; Achromobacter sp., Microbacterium arborescens, Flavobacterium rhenanum [Faulkner 1974]
- enzyme CEK4 is a bifunctional choline/ethanolamine kinase; Arabidopsis thaliana [Lin 2015]
- rate-controlling step in phosphatidylethanolamine biosynthesis; Homo sapiens [Lykidis 2001]
- the enzyme controls neuroblast divisions in Drosophila melanogaster mushroom bodies; Drosophila melanogaster [Pascual 2005]
- ATP + ethanolamine -> ADP + O-phosphoethanolamine; Achromobacter sp., Microbacterium arborescens, Flavobacterium rhenanum, Homo sapiens, Plasmodium falciparum 3D7, Trichoderma reesei, Trichoderma reesei QM9414, Arabidopsis thaliana [Faulkner 1974, Lykidis 2001, Alberge 2010, He 2015, Ling 2015, Lin 2015, Lin 2020]
- ATP + ethanolamine -> ADP + O-phosphoethanolamine (the enzyme and the phospholipid phosphatidylethanolamine biosynthesis are regulated by inositol, Kennedy pathway overview); Saccharomyces cerevisiae [Kersting 2004]

Substrates and products:
- no choline kinase activity; Trypanosoma brucei [Gibellini 2008]
- no substrate: choline; Plasmodium falciparum [Alberge 2010]
- ATP + (R)-1-aminopropan-2-ol -> ADP + (R)-1-aminopropyl 2-phosphate (52.4% of the activity with ethanolamine); Trypanosoma brucei [Gibellini 2008]
- ATP + (R)-1-aminopropan-2-ol -> ADP + (R)-1-aminopropyl 2-phosphate (7.2% of the activity with choline); Trypanosoma brucei [Gibellini 2008]
- ATP + (R)-2-aminobutan-1-ol -> ADP + (R)-2-aminobutyl phosphate (102% of the activity with ethanolamine); Trypanosoma brucei [Gibellini 2008]
- ATP + (R)-2-aminobutan-1-ol -> ADP + (R)-2-aminobutyl phosphate (130% of the activity with choline); Trypanosoma brucei [Gibellini 2008]
- ATP + (R)-2-aminopropan-1-ol -> ADP + (R)-2-aminopropyl phosphate (108% of the activity with ethanolamine); Trypanosoma brucei [Gibellini 2008]
- ATP + (R)-2-aminopropan-1-ol -> ADP + (R)-2-aminopropyl phosphate (110% of the activity with choline); Trypanosoma brucei [Gibellini 2008]
- ATP + (S)-1-aminopropan-2-ol -> ADP + (S)-1-aminopropyl 2-phosphate (1.4% of the activity with choline); Trypanosoma brucei [Gibellini 2008]
- ATP + (S)-1-aminopropan-2-ol -> ADP + (S)-1-aminopropyl 2-phosphate (6.1% of the activity with ethanolamine); Trypanosoma brucei [Gibellini 2008]
- ATP + (S)-2-aminobutan-1-ol -> ADP + (S)-2-aminobutyl phosphate (114% of the activity with ethanolamine); Trypanosoma brucei [Gibellini 2008]
- ATP + (S)-2-aminobutan-1-ol -> ADP + (S)-2-aminobutyl phosphate (41% of the activity with choline); Trypanosoma brucei [Gibellini 2008]
- ATP + (S)-2-aminopropan-1-ol -> ADP + (S)-2-aminopropyl phosphate (22.4% of the activity with choline); Trypanosoma brucei [Gibellini 2008]
- ATP + (S)-2-aminopropan-1-ol -> ADP + (S)-2-aminopropyl phosphate (94% of the activity with ethanolamine); Trypanosoma brucei [Gibellini 2008]
- ATP + 2-amino-2-methylpropan-1-ol -> ADP + 2-amino-2-methylpropan-1-ol phosphate (25.6% of the activity with ethanolamine); Trypanosoma brucei [Gibellini 2008]
- ATP + 2-amino-2-methylpropan-1-ol -> ADP + 2-amino-2-methylpropan-1-ol phosphate (46% of the activity with choline); Trypanosoma brucei [Gibellini 2008]
- ATP + 3-aminopropan-1-ol -> ADP + 3-aminopropyl 1-phosphate (37.5% of the activity with ethanolamine); Trypanosoma brucei [Gibellini 2008]
- ATP + 3-aminopropan-1-ol -> ADP + 3-aminopropyl 1-phosphate (44.5% of the activity with choline); Trypanosoma brucei [Gibellini 2008]
- ATP + 4-aminobutan-1-ol -> ADP + 4-aminobutyl 1-phosphate (60% of the activity with choline); Trypanosoma brucei [Gibellini 2008]
- ATP + choline -> ADP + ?; Saccharomyces cerevisiae [Ishidate 1997, Kim 1999]
- ATP + choline -> ADP + ? (very little activity); Homo sapiens [Lykidis 2001]
- ATP + choline -> ADP + choline phosphate; Trypanosoma brucei [Gibellini 2008]
- ATP + diethanolamine -> ADP + O2-[(2-hydroxyethyl)amino]ethyl phosphate (product: 139% of the activity with choline); Trypanosoma brucei [Gibellini 2008]
- ATP + diethanolamine -> ADP + O2-[(2-hydroxyethyl)amino]ethyl phosphate (product: 88% of the activity with ethanolamine); Trypanosoma brucei [Gibellini 2008]
- ATP + DL-1-aminopropan-2-ol -> ADP + DL-1-aminopropane 2-phosphate; Achromobacter sp., Microbacterium arborescens, Flavobacterium rhenanum [Faulkner 1974]
- ATP + ethanolamine -> ADP + O-phosphoethanolamine; Rattus norvegicus, Gallus gallus, Cavia porcellus, Mus musculus, Capra hircus, Columba livia, Heteropneustes fossilis, Hemidactylus sp., Hoplobatrachus tigerinus, Duttaphrynus melanostictus, Culex quinquefasciatus, Bos taurus, Phormia regina, Saccharomyces cerevisiae, Glycine max, Homo sapiens, Spinacia oleracea, Drosophila melanogaster, Trypanosoma brucei, Plasmodium falciparum [Ishidate 1985, Upreti 1976, Brophy 1977, Weinhold 1974, Spanner 1977, Ramabrahmam 1981, Infante 1976, Shelley 1971, Ishidate 1997, Sung 1967, Weinhold 1972, Wharfe 1979, Draus 1990, Macher 1976, Kim 1999, Nyako 2001, Uchida 1997, Kersting 2004, Kersting 2006, Tian 2006, Gibellini 2008, Alberge 2010]
- ATP + ethanolamine -> ADP + O-phosphoethanolamine (33% of the activity with choline); Trypanosoma brucei [Gibellini 2008]
- ATP + N,N-diethylethanolamine -> ADP + N,N-diethyl-O-phosphoethanolamine (product: 156% of the activity with choline); Trypanosoma brucei [Gibellini 2008]
- ATP + N,N-diethylethanolamine -> ADP + N,N-diethyl-O-phosphoethanolamine (product: 47% of the activity with ethanolamine); Trypanosoma brucei [Gibellini 2008]
- ATP + N,N-dimethylethanolamine -> ADP + N,N-dimethyl-O-phosphoethanolamine (product: 153% of the activity with choline); Trypanosoma brucei [Gibellini 2008]
- ATP + N,N-dimethylethanolamine -> ADP + N,N-dimethyl-O-phosphoethanolamine (product: 76% of the activity with ethanolamine); Trypanosoma brucei [Gibellini 2008]
- ATP + N-ethylethanolamine -> ADP + N-ethyl-O-phosphoethanolamine (product: 150% of the activity with choline); Trypanosoma brucei [Gibellini 2008]
- ATP + N-ethylethanolamine -> ADP + N-ethyl-O-phosphoethanolamine (product: 97% of the activity with ethanolamine); Trypanosoma brucei [Gibellini 2008]
- ATP + N-methylethanolamine -> ADP + N-methyl-O-phosphoethanolamine (106% of the activity with ethanolamine); Trypanosoma brucei [Gibellini 2008]
- ATP + N-methylethanolamine -> ADP + N-methyl-O-phosphoethanolamine (135% of the activity with choline); Trypanosoma brucei [Gibellini 2008]
- choline + ATP -> ADP + O-phosphocholine (ethanolamine kinase II, not ethanolamine kinase I); Rattus norvegicus [Weinhold 1974]
- GTP + ethanolamine -> GDP + O-phosphoethanolamine (13% of the activity with ATP); Culex quinquefasciatus [Ramabrahmam 1981]
- ITP + ethanolamine -> IDP + O-phosphoethanolamine (45% of the activity with ATP); Culex quinquefasciatus [Ramabrahmam 1981]

Cofactors:
- ADP (stimulates); Flavobacterium rhenanum [Faulkner 1974]
- ATP; Saccharomyces cerevisiae, Mus musculus, Plasmodium falciparum 3D7, Arabidopsis thaliana [Kersting 2004, Kersting 2006, Tian 2006, Alberge 2010, Lin 2015]
- ATP (dependent on); Homo sapiens [Ling 2015]

Metals and ions:
- Ca2+ (can substitute for Mg2+); Rattus norvegicus [Weinhold 1974]
- Ca2+ (neither Ca2+ nor Mn2+ can substitute for Mg2+); Mus musculus [Sung 1967]
- Mg2+; Saccharomyces cerevisiae [Kersting 2004]
- Mg2+ (1.25-2.5 mM ATP: reaction requires free Mg2+ rather than an ATP-Mg2+ complex for maximal velocity); Rattus norvegicus [Ishidate 1985]
- Mg2+ (1.5 mM, in 1.5-fold higher concentration of Mg2+ than ATP); Rattus norvegicus [Ishidate 1985]
- Mg2+ (ATP concentration exceeding that of Mg2+: strong inhibition); Rattus norvegicus [Ishidate 1985]
- Mg2+ (Km MgATP2-: 0.063 mM); Spinacia oleracea [Macher 1976]
- Mg2+ (Km MgATP2-: 10 mM, in presence of equivalent amounts of ATP and Mg2+); Rattus norvegicus [Ishidate 1985]
- Mg2+ (Km MgATP2-: 14 mM); Rattus norvegicus [Weinhold 1974]
- Mg2+ (Mg-ATP complex is the substrate); Rattus norvegicus, Glycine max, Spinacia oleracea [Weinhold 1972, Wharfe 1979, Macher 1976]
- Mg2+ (Mg2+ required); Achromobacter sp., Microbacterium arborescens, Flavobacterium rhenanum, Mus musculus, Homo sapiens [Faulkner 1974, Sung 1967, Draus 1990]
- Mg2+ (absolute requirement for Mg2+ and Mn2+, Mg2+ is the most active divalent cation at concentrations above 5 mM, optimum: 18 mM, Mn2+ has a greater stimulatory effect on the enzyme than Mg2+ at levels less than 5 mM, presence of Mn2+ at lower concentrations of Mg2+ has an additive effect, at higher concentrations of Mg2+, Mn2+ inhibits); Culex quinquefasciatus [Ramabrahmam 1981]
- Mg2+ (ethanolamine kinase I: uses MgATP2- as substrate but also has an additional requirement for Mg2+); Rattus norvegicus [Weinhold 1974]
- Mg2+ (ethanolamine kinase II: requires MgATP2- as substrate, maximal activation with 10 mM of Mg2+ and ATP); Rattus norvegicus [Weinhold 1974]
- Mg2+ (free Mg2+ essential for maximal velocity); Spinacia oleracea [Macher 1976]
- Mg2+ (maximal activation at 16 mM MgATP2-, inhibition above); Rattus norvegicus [Weinhold 1974]
- Mg2+ (maximum concentration equal to that of ATP); Achromobacter sp., Microbacterium arborescens, Flavobacterium rhenanum [Faulkner 1974]
- Mg2+ (required); Homo sapiens [Ling 2015]
- Mg2+ (requires equimolar concentrations of Mg2+ and ATP (30 mM) for optimal activation); Rattus norvegicus [Spanner 1977]
- Mn2+ (absolute requirement for Mg2+ and Mn2+, Mg2+ is the most active divalent cation at concentrations above 5 mM, optimum: 18 mM, Mn2+ has a greater stimulatory effect on the enzyme than Mg2+ at levels less than 5 mM, presence of Mn2+ at lower concentrations of Mg2+ has an additive effect, at higher concentrations of Mg2+, Mn2+ inhibits); Culex quinquefasciatus [Ramabrahmam 1981]
- Mn2+ (inhibition); Mus musculus [Sung 1967]
- Zn2+ (100% activity in the presence of 0.0015 mM Zn2+, depletion of zinc from the growth medium of wild type cells causes a 2fold increase in ethanolamine kinase activity when compared with cells grown in the presence of zinc); Saccharomyces cerevisiae [Kersting 2006]

Activators (+):
- 2-mercaptoethanol (stimulates); Culex quinquefasciatus [Ramabrahmam 1981]
- cysteine (stimulates); Culex quinquefasciatus [Ramabrahmam 1981]
- EGTA (stimulation at 0.4-0.9 mM, inhibition at 1.8 mM); Spinacia oleracea [Macher 1976]
- glutathione (stimulates); Culex quinquefasciatus [Ramabrahmam 1981]

Inhibitors (-):
- criterion for an effective inhibitor is the presence of only one N-alkyl group (except dimethylethanol) and a distance of 2 carbon atoms between the N atom and the OH group; Phormia regina [Shelley 1971]
- enzyme expression is not affected by addition of choline; Saccharomyces cerevisiae [Kersting 2004]
- not inhibitory: CDP-choline; Rattus norvegicus [Weinhold 1972]
- not inhibitory: N-ethyl-N,N-dibutylethanolamine; not inhibitory: N-methyl-N-butylethanolamine; not inhibitory: N-methyl-N,N-diisopropylethanolamine; not inhibitory: N,N-diisopropylethanolamine; not inhibitory: N,N,N-triethanolamine; not inhibitory: serine; Culex quinquefasciatus [Ramabrahmam 1981]
- not inhibitory: citrate; Rattus norvegicus [Brophy 1977]
- not inhibitory: sodium arsenite; Mus musculus [Sung 1967]
- 1,10-phenanthroline; Spinacia oleracea [Macher 1976]
- 2,3-Dimercaptopropanol; Mus musculus [Sung 1967]
- 2-amino-1-butanol; Plasmodium falciparum 3D7 [Alberge 2010]
- 2-amino-1-butanol (analogue of ethanolamine, selective inhibition); Plasmodium falciparum [Alberge 2010]
- 3,3'-dodecane-1,12-diylbis[5-(2-hydroxyethyl)-4-methyl-1,3-thiazol-3-ium] (SAR97276); Plasmodium falciparum 3D7 [Alberge 2010]
- Acetyl-beta-methylcholine chloride; Mus musculus [Sung 1967]
- Acetylcholine; Mus musculus [Sung 1967]
- adenosine; Culex quinquefasciatus [Ramabrahmam 1981]
- ADP; Culex quinquefasciatus [Ramabrahmam 1981]
- AMP; Culex quinquefasciatus [Ramabrahmam 1981]
- ATP (above 8 mM); Culex quinquefasciatus [Ramabrahmam 1981]
- ATP (concentration exceeding that of Mg2+); Rattus norvegicus [Ishidate 1985]
- ATP (free); Rattus norvegicus [Weinhold 1972]
- betaine; Rattus norvegicus [Brophy 1977]
- betaine (not); Mus musculus, Rattus norvegicus [Sung 1967, Weinhold 1972]
- Butyrylcholine iodide; Mus musculus [Sung 1967]
- butyrylthiocholine iodide; Mus musculus [Sung 1967]
- Ca2+; Mus musculus [Sung 1967]
- Ca2+ (in presence of Mg2+); Glycine max [Wharfe 1979]
- Ca2+ (inhibits activating effect of Mg2+); Culex quinquefasciatus [Ramabrahmam 1981]
- choline; Bos taurus, Mus musculus, Rattus norvegicus [Infante 1976, Sung 1967, Weinhold 1972]
- choline (ethanolamine kinase I not inhibited, ethanolamine kinase II strongly inhibited); Rattus norvegicus [Weinhold 1974]
- choline (mixed type); Rattus norvegicus [Brophy 1977]
- choline (not); Culex quinquefasciatus, Glycine max, Spinacia oleracea [Ramabrahmam 1981, Wharfe 1979, Macher 1976]
- choline (very strong); Rattus norvegicus [Ishidate 1985]
- choline phosphate; Rattus norvegicus [Brophy 1977]
- CTP; Rattus norvegicus [Brophy 1977]
- Cu2+; Phormia regina [Shelley 1971]
- Cu2+ (inhibits activating effect of Mg2+); Culex quinquefasciatus [Ramabrahmam 1981]
- cysteine; Mus musculus [Sung 1967]
- EDTA; Glycine max, Spinacia oleracea [Wharfe 1979, Macher 1976]
- EGTA (stimulation at 0.4-0.9 mM, inhibition at 1.8 mM); Spinacia oleracea [Macher 1976]
- Ethanolaminephosphate; Rattus norvegicus [Brophy 1977]
- hemicholinium; Rattus norvegicus [Brophy 1977, Spanner 1977]
- hemicholinium-3; Plasmodium falciparum [Alberge 2010]
- Inositol (decreases gene EKI1 expression, involving the transcription factors Ino2p, Ino4p, and Opi1p, the UASINO element of the EKI promotor is required for the repressive regulation, the inhibitory effect on the enzyme is correlated with a decrease of ethanolamine incorporation into CDP-ethanolamine pathway intermediates and into phosphatidylethanolamine and phosphatidylcholine); Saccharomyces cerevisiae [Kersting 2004]
- KCl (at 10 mM); Culex quinquefasciatus [Ramabrahmam 1981]
- Methane sulfonylcholine chloride; Mus musculus [Sung 1967]
- MgATP2- (substrate inhibition); Spinacia oleracea [Macher 1976]
- Mn2+; Rattus norvegicus, Bos taurus, Mus musculus [Ishidate 1985, Brophy 1977, Infante 1976, Sung 1967, Weinhold 1972]
- Mn2+ (in presence of Mg2+); Glycine max [Wharfe 1979]
- Mn2+ (presence of Mn2+ at lower concentrations of Mg2+ has an additive stimulating effect, at higher concentrations of Mg2+, Mn2+ inhibits); Culex quinquefasciatus [Ramabrahmam 1981]
- monomethylethanolamine; Spinacia oleracea [Macher 1976]
- N,N-dimethylethanolamine; Rattus norvegicus, Spinacia oleracea [Weinhold 1972, Macher 1976]
- N-ethylmaleimide; Culex quinquefasciatus [Ramabrahmam 1981]
- N-Methyl-N-isopropylethanolamine; Culex quinquefasciatus [Ramabrahmam 1981]
- N-Methylethanolamine; Rattus norvegicus [Weinhold 1972]
- Ni2+ (inhibits activating effect of Mg2+); Culex quinquefasciatus [Ramabrahmam 1981]
- p-chloromercuribenzoate; Culex quinquefasciatus [Ramabrahmam 1981]
- p-chloromercuribenzoate (not); Mus musculus [Sung 1967]
- phosphorylcholine; Mus musculus [Sung 1967]
- phosphorylcholine (not); Culex quinquefasciatus, Rattus norvegicus [Ramabrahmam 1981, Weinhold 1972]
- Phosphorylethanolamine; Culex quinquefasciatus, Mus musculus [Ramabrahmam 1981, Sung 1967]
- Phosphorylethanolamine (not); Rattus norvegicus [Weinhold 1972]
- Propionylcholine iodide; Mus musculus [Sung 1967]
- SAR97276 (bis-thiazolium compound designed as a choline analogue, affects ethanolamine kinase and choline kinase activities similarly. Inhibition is competitive and correlates with the impairment of cellular phosphatidylcholine biosynthesis); Plasmodium falciparum [Alberge 2010]
- stearoyl-CoA; Rattus norvegicus [Brophy 1977]
- Succinylcholine chloride; Mus musculus [Sung 1967]

Ki:
- 0.73 mM for 3,3'-dodecane-1,12-diylbis[5-(2-hydroxyethyl)-4-methyl-1,3-thiazol-3-ium]; Plasmodium falciparum 3D7 [Alberge 2010]

IC50:
- 0.46 mM for 2-amino-1-butanol (Plasmodium falciparum-endogenous ethanolamine kinase); Plasmodium falciparum 3D7 [Alberge 2010]
- 0.46 mM for hemicholinium-3 (pH 8.0, 37°C); Plasmodium falciparum [Alberge 2010]
- 0.61 mM for 3,3'-dodecane-1,12-diylbis[5-(2-hydroxyethyl)-4-methyl-1,3-thiazol-3-ium] (recombinant protein); Plasmodium falciparum 3D7 [Alberge 2010]
- 0.79 mM for 3,3'-dodecane-1,12-diylbis[5-(2-hydroxyethyl)-4-methyl-1,3-thiazol-3-ium] (Plasmodium falciparum-endogenous ethanolamine kinase); Plasmodium falciparum 3D7 [Alberge 2010]
- 0.79 mM for SAR97276 (pH 8.0, 37°C); Plasmodium falciparum [Alberge 2010]
- 1.36 mM for 2-amino-1-butanol (pH 8.0, 37°C); Plasmodium falciparum [Alberge 2010]
- 1.36 mM for 2-amino-1-butanol (recombinant protein); Plasmodium falciparum 3D7 [Alberge 2010]

KM:
- 0.008 mM for ethanolamine (pH 8.5); Glycine max [Wharfe 1979]
- 0.0184 mM for ethanolamine (pH 7.8); Trypanosoma brucei [Gibellini 2008]
- 0.02 mM for choline; Saccharomyces cerevisiae [Ishidate 1997]
- 0.0206 mM for ATP (pH 7.8); Trypanosoma brucei [Gibellini 2008]
- 0.0314 mM for choline; Trypanosoma brucei [Gibellini 2008]
- 0.041 mM for ethanolamine (30°C, pH 9.0); Rattus norvegicus [Uchida 1997]
- 0.042 mM for ethanolamine; Spinacia oleracea [Macher 1976]
- 0.1 mM for ethanolamine (37°C, pH 8.5); Rattus norvegicus [Weinhold 1972]
- 0.171 mM for ethanolamine (30°C, pH 8.5); Saccharomyces cerevisiae [Kim 1999]
- 0.219 mM for ATP (pH 7.8); Trypanosoma brucei [Gibellini 2008]
- 0.25 mM for ethanolamine (37°C, pH 8.5); Homo sapiens [Draus 1990]
- 0.275 mM for choline (30°C, pH 8.5); Saccharomyces cerevisiae [Kim 1999]
- 0.36 mM for DL-1-aminopropan-2-ol; Flavobacterium rhenanum [Faulkner 1974]
- 0.458 mM for ethanolamine (pH 8.0, 37°C); Plasmodium falciparum [Alberge 2010]
- 0.4757 mM for ethanolamine; Plasmodium falciparum 3D7 [Alberge 2010]
- 0.5 mM for ATP; Achromobacter sp., Microbacterium arborescens, Flavobacterium rhenanum [Faulkner 1974]
- 0.53 mM for ethanolamine; Flavobacterium rhenanum [Faulkner 1974]
- 1.5 mM for ATP (ATP in form of MgATP2-); Rattus norvegicus [Ishidate 1985]
- 1.5 mM for ATP (with 1.5-fold higher concentration of Mg2+ than ATP, pH 8.5); Rattus norvegicus [Ishidate 1985]
- 10 mM for ATP (ATP in form of MgATP2-); Rattus norvegicus [Ishidate 1985]
- 10 mM for ATP (in presence of equivalent amounts of ATP and Mg2+, pH 8.5); Rattus norvegicus [Ishidate 1985]
- 10 mM for ethanolamine; Saccharomyces cerevisiae [Ishidate 1997]
- 2.56 mM for ethanolamine (pH 7.8); Trypanosoma brucei [Gibellini 2008]
- 7.7 mM for ethanolamine; Rattus norvegicus [Brophy 1977]

kcat:
- 0.00016 s-1 for ethanolamine; Homo sapiens [Draus 1990]
- 12.9 s-1 for ethanolamine (pH 7.8); Trypanosoma brucei [Gibellini 2008]
- 6.56 s-1 for ethanolamine (pH 7.8); Trypanosoma brucei [Gibellini 2008]

Specific activity:
- 1.3 µmol/min/mg (pH 8.0, 37°C); Plasmodium falciparum [Alberge 2010]
- 1.398 µmol/min/mg (pH 8.5); Rattus norvegicus [Ishidate 1985]
- 10.73 µmol/min/mg (pH 8.5); Glycine max [Wharfe 1979]

References:
[Faulkner 1974] Faulkner, A.; Turner, J.M. Phosphorylation of ethanolamine in catabolism. Biodegradative adenosine triphosphate-ethanolamine phosphotransferase and related enzymes in bacteria (1974), Biochem. Soc. Trans., 2, 133-136.
[Ishidate 1985] Ishidate, K.; Furusawa, K.; Nakazawa, Y. Complete co-purification of choline kinase and ethanolamine kinase from rat kidney and immunological evidence for both kinase activities residing on the same enzyme protein(s) in rat tissues (1985), Biochim. Biophys. Acta, 836, 119-124.
[Upreti 1976] Upreti, R.K.; Sanwal, G.G.; Krishnan, P.S. Likely individuality of the enzymes catalyzing the phosphorylation of choline and ethanolamine (1976), Arch. Biochem. Biophys., 174, 658-665.
[Brophy 1977] Brophy, P.J.; Choy, P.C.; Toone, J.R.; Vance, D.E. Choline kinase and ethanolamine kinase are separate, soluble enzymes in rat liver (1977), Eur. J. Biochem., 78, 491-495.
[Weinhold 1974] Weinhold, P.A.; Rethy, V.B. The separation, purification, and characterization of ethanolamine kinase and choline kinase from rat liver (1974), Biochemistry, 13, 5135-5141.
[Spanner 1977] Spanner, S.; Ansell, G.B. Choline kinase and ethanolamine kinase activity in the cytoplasm of nerve endings from rat forebrain (1977), Biochem. Soc. Trans., 5, 164-165.
[Ramabrahmam 1981] Ramabrahmam, P.; Subrahmanyam, D. Ethanolamine kinase from Culex pipiens fatigans (1981), Arch. Biochem. Biophys., 207, 55-62.
[Infante 1976] Infante, J.P.; Kinsella, J.E. Phospholipid synthesis in mammary tissue. Choline and ethanolamine kinases: kinetic evidence for two discrete active sites (1976), Lipids, 11, 727-735.
[Shelley 1971] Shelley, R.M.; Hodgson, E. Substrate specificity and inhibition of choline and ethanolamine kinases from the fat body of Phormia rigina larvae (1971), Insect Biochem., 1, 149-156.
[Aoyama 2002] Aoyama, C.; Ohtani, A.; Ishidate, K. Expression and characterization of the active molecular forms of choline/ethanolamine kinase-alpha and -beta in mouse tissues, including carbon tetrachloride-induced liver (2002), Biochem. J., 363, 777-784.
[Ishidate 1997] Ishidate, K. Choline/ethanolamine kinase from mammalian tissues (1997), Biochim. Biophys. Acta, 1348, 70-78.
[Liu 1998] Liu, Y.; Ekambaram, M.C.; Blum, P.S.; Stimbert, C.D.; Jernigan, H.M., Jr. Galactosemic cataractogenesis disrupts intracellular interactions and changes the substrate specificity of choline/ethanolamine kinase (1998), Exp. Eye Res., 67, 193-202.
[Aoyama 2000] Aoyama, C.; Yamazaki, N.; Terada, H.; Ishidate, K. Structure and characterization of the genes for murine choline/ethanolamine kinase isozymes alpha and beta (2000), J. Lipid Res., 41, 452-464.
[Sung 1967] Sung, C.P.; Johnstone, R.M. Phosphorylation of choline and ethanolamine in Ehrlich ascites-carcinoma cells (1967), Biochem. J., 105, 497-503.
[Weinhold 1972] Weinhold, P.A.; Rethy, V.B. Ethanolamine phosphokinase: activity and properties during liver development (1972), Biochim. Biophys. Acta, 276, 143-154.
[Wharfe 1979] Wharfe, J.; Harwood, J.L. Lipid metabolism in germinating seeds. Purification of ethanolamine kinase from soya bean (1979), Biochim. Biophys. Acta, 575, 102-111.
[Draus 1990] Draus, E.; Niefield, J.; Vietor, K.; Havsteen, B. Isolation and characterization of the human liver ethanolamine kinase (1990), Biochim. Biophys. Acta, 1045, 195-204.
[Macher 1976] Macher, B.A.; Mudd, J.B. Partial purification and properties of ethanolamine kinase from spinach leaf (1976), Arch. Biochem. Biophys., 177, 24-30.
[Lykidis 2001] Lykidis, A.; Wang, J.; Karim, M.A.; Jackowski, S. Overexpression of a mammalian ethanolamine-specific kinase accelerates the CDP-ethanolamine pathway (2001), J. Biol. Chem., 276, 2174-2179.
[Kim 1999] Kim, K.; Kim, K.H.; Storey, M.K.; Voelker, D.R.; Carman, G.M. Isolation and characterization of the Saccharomyces cerevisiae EKI1 gene encoding ethanolamine kinase (1999), J. Biol. Chem., 274, 14857-14866.
[Nyako 2001] Nyako, M.; Marks, C.; Sherma, J.; Reynolds, E.R. Tissue-specific and developmental effects of the easily shocked mutation on ethanolamine kinase activity and phospholipid composition in Drosophila melanogaster (2001), Biochem. Genet., 39, 339-349.
[Uchida 1997] Uchida, T. A novel high-molecular mass mammalian ethanolamine kinase (1997), Biochim. Biophys. Acta, 1349, 13-24.
[Pascual 2005] Pascual, A.; Chaminade, M.; Preat, T. Ethanolamine kinase controls neuroblast divisions in Drosophila mushroom bodies (2005), Dev. Biol., 280, 177-186.
[Kersting 2004] Kersting, M.C.; Choi, H.S.; Carman, G.M. Regulation of the yeast EKI1-encoded ethanolamine kinase by inositol and choline (2004), J. Biol. Chem., 279, 35353-35359.
[Kersting 2006] Kersting, M.C.; Carman, G.M. Regulation of the Saccharomyces cerevisiae EKI1-encoded ethanolamine kinase by zinc depletion (2006), J. Biol. Chem., 281, 13110-13116.
[Tian 2006] Tian, Y.; Jackson, P.; Gunter, C.; Wang, J.; Rock, C.O.; Jackowski, S. Placental thrombosis and spontaneous fetal death in mice deficient in ethanolamine kinase 2 (2006), J. Biol. Chem., 281, 28438-28449.
[Gibellini 2008] Gibellini, F.; Hunter, W.N.; Smith, T.K. Biochemical characterization of the initial steps of the Kennedy pathway in Trypanosoma brucei: the ethanolamine and choline kinases (2008), Biochem. J., 415, 135-144.
[Gustin 2008] Gustin, S.E.; Western, P.S.; McClive, P.J.; Harley, V.R.; Koopman, P.A.; Sinclair, A.H. Testis development, fertility, and survival in ethanolamine kinase 2-deficient mice (2008), Endocrinology, 149, 6176-6186.
[Signorell 2008] Signorell, A.; Jelk, J.; Rauch, M.; Buetikofer, P. Phosphatidylethanolamine is the precursor of the ethanolamine phosphoglycerol moiety bound to eukaryotic elongation factor 1A (2008), J. Biol. Chem., 283, 20320-20329.
[Ding 2007] Ding, S.T.; Yen, C.F.; Wang, P.H.; Lin, H.W.; Hsu, J.C.; Shen, T.F. The differential expression of hepatic genes between prelaying and laying geese (2007), Poult. Sci., 86, 1206-1212.
[Alberge 2010] Alberge, B.; Gannoun-Zaki, L.; Bascunana, C.; Tran van Ba, C.; Vial, H.; Cerdan, R. Comparison of the cellular and biochemical properties of Plasmodium falciparum choline and ethanolamine kinases (2010), Biochem. J., 425, 149-158.
[Lasho 2015] Lasho, T.L.; Finke, C.M.; Zblewski, D.; Patnaik, M.; Ketterling, R.P.; Chen, D.; Hanson, C.A.; Tefferi, A.; Pardanani, A. Novel recurrent mutations in ethanolamine kinase 1 (ETNK1) gene in systemic mastocytosis with eosinophilia and chronic myelomonocytic leukemia (2015), Blood Cancer J., 5, e275.
[He 2015] He, R.; Guo, W.; Zhang, D. An ethanolamine kinase Eki1 affects radial growth and cell wall integrity in Trichoderma reesei (2015), FEMS Microbiol. Lett., 362, fnv133.
[Ling 2015] Ling, C.S.; Yin, K.B.; Cun, S.T.; Ling, F.L. Expression profiling of choline and ethanolamine kinases in MCF7, HCT116 and HepG2 cells, and the transcriptional regulation by epigenetic modification (2015), Mol. Med. Rep., 11, 611-618.
[Lin 2015] Lin, Y.C.; Liu, Y.C.; Nakamura, Y. The choline/ethanolamine kinase family in Arabidopsis: essential role of CEK4 in phospholipid biosynthesis and embryo development (2015), Plant Cell, 27, 1497-1511.
[Kuan 2016] Kuan, C.S.; See Too, W.C.; Few, L.L. Sp1 and Sp3 are the transcription activators of human ek1 promoter in TSA-treated human colon carcinoma cells (2016), PLoS ONE, 11, e0147886.
[Lin 2020] Lin, Y.C.; Araguirang, G.E.; Ngo, A.H.; Lin, K.T.; Angkawijaya, A.E.; Nakamura, Y. The four Arabidopsis choline/ethanolamine kinase isozymes play distinct roles in metabolism and development (2020), Plant Physiol., 183, 152-166 .